# 3-Fluoro-1-(4-hydroxyphenyl)-1-propanone
KEGG compound C15075

## Properties
  Formula: C9H9FO2
  Exact mass: 168.0587
  Mol weight: 168.165

## Cross-references
  PubChem: 17396072
  ChEBI: 79595
  NIKKAJI: J2.792.325I
